Compound: 9beta-Pimara-7,15-dien-19-oate
KEGG compound C20149

Properties:
Formula: C20H30O2
Exact mass: 302.2246
Mol weight: 302.45

Reactions:
9beta-Pimara-7,15-dien-19-oate <=> 3beta-Hydroxy-9beta-pimara-7,15-diene-19,6beta-olide (R09118)
9beta-Pimara-7,15-dien-19-al + Oxygen + [Reduced NADPH---hemoprotein reductase] <=> 9beta-Pimara-7,15-dien-19-oate + [Oxidized NADPH---hemoprotein reductase] + H2O (R09864, EC 1.14.14.111)
9beta-Pimara-7,15-diene + 3 Oxygen + 3 [Reduced NADPH---hemoprotein reductase] <=> 9beta-Pimara-7,15-dien-19-oate + 3 [Oxidized NADPH---hemoprotein reductase] + 4 H2O (R09865, EC 1.14.14.111)

Pathways:
Diterpenoid biosynthesis (map00904)
Biosynthesis of secondary metabolites (map01110)

Classification:
Lipids > PR  Prenol lipids > PR01 Isoprenoids > PR0104 C20 isoprenoids (diterpenes) > PR010408 Pimarane diterpenoids

Cross-references:
PubChem: 135626609
LIPIDMAPS: LMPR0104080011
